Pathway: L-proline biosynthesis
Organism: Bacillus anthracis (strain CDC 684 / NRRL 3495)

Class: Amino-acid biosynthesis

Sub-pathway: L-glutamate 5-semialdehyde from L-glutamate
Step 2 of 2: Gamma-glutamyl phosphate reductase, gene proA (BAMEG_1612), UniProt C3LEW9, EC 1.2.1.41
  L-glutamate 5-semialdehyde + phosphate + NADP(+) = L-glutamyl 5-phosphate + NADPH + H(+) [RHEA:19541]
  Location: Cytoplasm
  Evidence for the pathway: by sequence model

Sub-pathway: L-glutamate 5-semialdehyde from L-ornithine
Step 1 of 1: Ornithine aminotransferase, gene rocD (BAMEG_3428), UniProt C3LBX0, EC 2.6.1.13
  a 2-oxocarboxylate + L-ornithine = L-glutamate 5-semialdehyde + an L-alpha-amino acid [RHEA:13877]
  Cofactors: pyridoxal 5'-phosphate
  Location: Cytoplasm
  Function: Catalyzes the interconversion of ornithine to glutamate semialdehyde.
  Evidence for the pathway: by sequence model
